MNXR205639: reaction in the MetaNetX namespace

Reaction: 1-nitronaphthalene (MNXM5417) + O2 (MNXM735438) + NADPH (MNXM738702) = NADP(+) (MNXM5) + 1-Nitrosonaphthalene (MNXM6618) + H2O2 (MNXM732620)
Not balanced or not checked.

The same reaction in each source database:
- VMH HMR_7085: O2 + h + Nicotinamide adenine dinucleotide phosphate - reduced + 1-nitronaphthalene => Hydrogen peroxide + Nicotinamide adenine dinucleotide phosphate + 1-Nitrosonaphthalene
